# indole-3-acetaldehyde:oxygen oxidoreductase
KEGG reaction R02681

Equation:
Indole-3-acetaldehyde + Oxygen + H2O <=> Indole-3-acetate + Hydrogen peroxide

Compounds:
  H2O (C00001, H2O)
  Oxygen (C00007, O2)
  Hydrogen peroxide (C00027, H2O2)
  Indole-3-acetaldehyde (C00637, C10H9NO)
  Indole-3-acetate (C00954, C10H9NO2)

Substrate-product pairs:
  Indole-3-acetaldehyde / Indole-3-acetate (RC00080)
  Oxygen / Hydrogen peroxide (RC02755)

Pathways:
  Tryptophan metabolism (map00380)
  Metabolic pathways (map01100)

Enzymes:
  indole-3-acetaldehyde oxidase (EC 1.2.3.7)

Orthologs:
  indole-3-acetaldehyde oxidase (AAO1_2, K11817): Arabidopsis AAO2, AO1
  benzaldehyde dehydrogenase (NAD+) / indole-3-acetaldehyde oxidase (AAO4, K22417): Arabidopsis AO4

Cross-references:
  RHEA: 16280
